Caffeine
Rana temporaria, Comparative Toxicogenomics Database, MeSH D002110

Effects on cell and tissue processes:
- Caffeine affects cardiac muscle cell contraction, in Heart, Myocardium (PMID 6325256)
- [Caffeine co-treated with Sodium Benzoate] affects cardiac muscle cell contraction, in Heart, Myocardium (PMID 6325256)
- Tetracaine affects the reaction [[Caffeine co-treated with Sodium Benzoate] affects cardiac muscle cell contraction], in Heart, Myocardium (PMID 6325256)
